HTR5A-mediated serotonin signaling via G-alpha-i (inhibitory), inhibiting adenylate cyclase) (Human).
GO-CAM causal activity model. Organism: Homo sapiens.
Gene products: ADCY6, GNAI1, HTR5A

Activities:
1. Gi/o-coupled serotonin receptor activity, enabled by HTR5A [PMID 9865521]
   input: GNAI1 [PMID 9865521]
   occurs in: plasma membrane [PMID 9865521]
   part of: adenylate cyclase-inhibiting serotonin receptor signaling pathway [PMID 9865521]
   small-molecule activator (+): serotonin(1+)
   directly positively regulates (+) step 2 (GNAI1 G protein activity) [PMID 9865521]

2. G protein activity, enabled by GNAI1 [PMID 33762731]
   occurs in: cytoplasmic side of plasma membrane [PMID 17635935]
   part of: adenylate cyclase-inhibiting serotonin receptor signaling pathway [PMID 34239069]
   directly negatively regulates (-) step 3 (ADCY6 adenylate cyclase activity) [GO_REF:0000024]

3. adenylate cyclase activity, enabled by ADCY6 [PMID 17916776, PMID 23842570]
   output: 3',5'-cyclic AMP [PMID 17916776, PMID 23842570]
   part of: adenylate cyclase-inhibiting serotonin receptor signaling pathway [GO_REF:0000024]